Protein glycosylation in Coccidioides posadasii (strain RMSCC 757 / Silveira) (Valley fever fungus)

Class: Protein modification

Member: Mannosyl-oligosaccharide alpha-1,2-mannosidase, gene CPSG_02648, UniProt E9CXX8, EC 3.2.1.113
  N(4)-(alpha-D-Man-(1->2)-alpha-D-Man-(1->2)-alpha-D-Man-(1->3)-[alpha-D-Man-(1->2)-alpha-D-Man-(1->3)-[alpha-D-Man-(1->2)-alpha-D-Man-(1->6)]-alpha-D-Man-(1->6)]-beta-D-Man-(1->4)-beta-D-GlcNAc-(1->4)-beta-D-GlcNAc)-L-asparaginyl-[protein] (N-glucan mannose isomer 9A1,2,3B1,2,3) + 4 H2O = N(4)-(alpha-D-Man-(1->3)-[alpha-D-Man-(1->3)-[alpha-D-Man-(1->6)]-alpha-D-Man-(1->6)]-beta-D-Man-(1->4)-beta-D-GlcNAc-(1->4)-beta-D-GlcNAc)-L-asparaginyl-[protein] (N-glucan mannose isomer 5A1,2) + 4 beta-D-mannose [RHEA:56008]
  N(4)-(alpha-D-Man-(1->2)-alpha-D-Man-(1->2)-alpha-D-Man-(1->3)-[alpha-D-Man-(1->3)-[alpha-D-Man-(1->2)-alpha-D-Man-(1->6)]-alpha-D-Man-(1->6)]-beta-D-Man-(1->4)-beta-D-GlcNAc-(1->4)-beta-D-GlcNAc)-L-asparaginyl-[protein] (N-glucan mannose isomer 8A1,2,3B1,3) + 3 H2O = N(4)-(alpha-D-Man-(1->3)-[alpha-D-Man-(1->3)-[alpha-D-Man-(1->6)]-alpha-D-Man-(1->6)]-beta-D-Man-(1->4)-beta-D-GlcNAc-(1->4)-beta-D-GlcNAc)-L-asparaginyl-[protein] (N-glucan mannose isomer 5A1,2) + 3 beta-D-mannose [RHEA:56028]
  Cofactors: Ca(2+), Mg(2+)
  Location: Secreted
  Evidence for the pathway: by similarity
